Exchange and demand reactions in Acinetobacter baumannii AB5075
Subsystem of Curated model of A. baumannii AB5075 (BioModels MODEL2406250009), a genome-scale metabolic model of Acinetobacter baumannii AB5075. It holds 200 reactions.

Boundary reactions, extracellular space, leaves the system: D-Glucose; H2O; 2-Dehydro-D-gluconate; H+; Bicarbonate; 2 Hydroxymethyl phenol; 2-Phosphoglycolate; 3,4-Dihydroxybenzoate; 3,4-Dihydroxy-trans-cinnamate; 3,4-Dihydroxyphenylacetaldehyde; 3 Hydroxyphenylacetic acid; 3-Hydroxypropanoate; 3-Methylbutanoic acid; 4-Hydroxybenzaldehyde; 4-Hydroxy-benzyl alcohol; 4-Hydroxybenzoate; 4-Hydroxyphenylacetaldehyde; L-Alanine; 4-Aminobutanoate; Acetaldehyde; Acetate; Choline; Cis-Aconitate; Phosphate; Ammonium; 2-Oxoglutarate; L-Malate; L-Asparagine; D-Alanine; L-Glutamine; L-Serine; L-Threonine; L-Arginine; AMP; Cys-Gly; N-Acetyl-D-glucosamine(anhydrous)N-Acetylmuramic acid; Fe3+; Ornithine; L-Aspartate; L-Phenylalanine; Arsenite; Arsenate; L-Proline; Beta-Alanine; Methanol; Butanol; Butanesulfonate; Butanesulfonate; Butyrate (n-C4:0); Benzoate; Choline sulfate; Citrate; Succinate; Cold adapted KDO(2)-lipid (A); CMP; CO2; Coniferol; P-Cresol; Cu+; Cyanate; L-Glutamate; Cytidine; Diacetyl; Deoxyadenosine; DAMP; DCMP; Deoxycytidine; DGMP; Deoxyguanosine; D-Lactate; Dopamine; DTMP; Phosphoethanolamine KDO(2)-lipid (A); Ethanesulfonate; Ethanesulfonate; Ethanol; H2; Fe(III)dicitrate; Enterochelin; Fe-enterobactin; D-Fructose; Fumarate; Sn-Glycero-3-phosphoethanolamine; D-Galactonate; D Galactarate; D-Galactarate; Reduced glutathione; D-Gluconate; D-Glucarate; Glycine betaine; Glycolate; 4-Amino-4-deoxy-L-arabinose modified core oligosaccharide lipid A (G. metallireducens, variant 1); Guanosine; Oxidized glutathione; Hydrogen peroxide; Guanine; Hydrogen sulfide; 3-hydroxycinnamic acid; Protoheme; Hexanesulfonate; L-Histidine; 4-Hydroxyphenylacetate; 3-(3-hydroxy-phenyl)propionate; Hydroquinone; Hypoxanthine; Taurine; Isocitrate; IMP; Isethionic acid; Isethionate; KDO(2)-lipid IV(A); L-alanine-L-glutamate; L-Cysteate; KDO(2)-lipid (A); L-Lactate; D-Mannose 1-phosphate; D-Mannose; Mannobiose (beta-1,4); L Methionine S oxide; L methionine R oxide; S-Methyl-L-methionine; Molybdate; Undecaprenyl-diphospho-N-acetylmuramoyl-(N-acetylglucosamine)-L-ala-D-glu-meso-2,6-diaminopimeloyl-D-ala-D-ala; Methanesulfonate; Nitrous oxide; Nitrogen; NMN; Nitrite; UMP; Nitrate; Nitric oxide; Oxaloacetate; Octanoate (n-C8:0); Orotate; Phenylacetic acid; Phthiocerol dimycocerosate A (Mtb); Propionate (n-C3:0); 1-Propanol; L-Prolinylglycine; Putrescine; Pyridoxine; Pyruvate; Urate; L-Tryptophan; L-Tyrosine; Spermidine; Salmochelin-S2-Fe-III; Salmochelin-S4-Fe-III; Salmochelin-S4; Salmochelin-SX.
Boundary reactions, extracellular space, leaves the system: Salicin; Shikimate; Sulfite; Sulfur; Sulfoacetate; Sulfoacetate; Trans 4 Hydroxycinnamate; Thiamin; Toluene; Thiosulfate; Xanthine; Xanthosine 5'-phosphate; D-Xylose; D Gluconate; D-Ribose; Tricarballylate; Hexanoate (n-C6:0); Quinate; L Ornithine; R R 2 3 Butanediol; Urea; Indole 3 acetaldehyde; Allantoin; ala_gln; ala_gly; ala_his; ala_leu; ala_thr; gly_asn; met_ala; Sodium; Acinetobactin.
Boundary reactions, extracellular space, both ways: Chloride; Potassium; Calcium; Magnesium; Mn2+; Co2+; Zinc; Cu2+; O2; Fe2+; GMP; Sulfate.
Boundary reactions, cytosol, leaves the system: 2-Octaprenyl-6-hydroxyphenol; 4-Hydroxy-benzyl alcohol; 5'-deoxyribose; Bis-molybdopterin guanine dinucleotide; Heme O; Lipoate (protein bound).